Drd1-Nmdar1 complex
Rattus norvegicus, CORUM

The authors describe that this interaction is constitutive, occurs in the endoplasmic reticulum (ER), influences D1 receptor targeting to the cell membrane, and prevents agonist-induced D1 receptor internalization. The experiments suggest that D1 and NMDA receptors are assembled as oligomeric units in the ER and transported to the cell surface as a preformed complex.

Functions: intracellular protein transport; protein targeting; protein transport; response to stimulus; plasma membrane; Golgi apparatus
Cell line: striatal neurons
Purification: anti bait coimmunoprecipitation; pull down; bioluminescence resonance energy transfer
Reference: PMID 12646556

Subunits (2):
- Grin1 (glutamate ionotropic receptor NMDA type subunit 1): Glutamate receptor ionotropic, NMDA 1
- Drd1 (dopamine receptor D1): D
